Organism: Acaryochloris marina (strain MBIC 11017)

Member: Phosphate acyltransferase, gene plsX (AM1_0652), UniProt B0CE66, EC 2.3.1.274
  a fatty acyl-[ACP] + phosphate = an acyl phosphate + holo-[ACP] [RHEA:42292]
  Location: Cytoplasm
  Function: Catalyzes the reversible formation of acyl-phosphate (acyl-PO(4)) from acyl-[acyl-carrier-protein] (acyl-ACP). This enzyme utilizes acyl-ACP as fatty acyl donor, but not acyl-CoA.
  Evidence for the pathway: by sequence model
Member: Glycerol-3-phosphate acyltransferase, gene plsY (AM1_4240), UniProt B0CCQ8, EC 2.3.1.275
  an acyl phosphate + sn-glycerol 3-phosphate = a 1-acyl-sn-glycero-3-phosphate + phosphate [RHEA:34075]
  Location: Cell inner membrane; Multi-pass membrane protein
  Evidence for the pathway: by sequence model

Pathway: phospholipid metabolism (lipid metabolism) in Acaryochloris marina (strain MBIC 11017).
